Defective SLC29A3 causes histiocytosis-lymphadenopathy plus syndrome (HLAS)

Organism: Homo sapiens
Source: Reactome R-HSA-5619063

The human gene SLC29A3 encodes the equilibrative nucleoside transporter 3 (ENT3). It is abundant in many tissues, especially the placenta and is localized intracellularly on the lysosomal membrane. SLC29A3 mediates the reversible transport of nucleosides as well as anticancer and antiviral agents such as cladribine, cordycepin, tubercidin and AZT. Defects in SLC29A3 can cause histiocytosis-lymphadenopathy plus syndrome (HLAS; MIM:602782), an autosomal recessive disorder characterised by combined features from 2 or more of four histiocytic disorders (Morgan et al. 2010, Colmenero et al. 2012, Young et al. 2013).
References, PMID: 20140240, 22356918, 23506887

Part of: SLC transporter disorders

Steps:

Reaction 1: Defective SLC29A3 does not transport nucleosides from lysosomal lumen to cytosol
Failed reaction: it does not take place, and no products form. Normal inputs: nucleosides
Takes place in: lysosomal lumen
Defective catalyst: SLC29A3 mutants [lysosomal membrane], lacking its normal nucleoside transmembrane transporter activity
The human gene SLC29A3 encodes the equilibrative nucleoside transporter 3 (ENT3). It is abundant in many tissues, especially the placenta and is localized intracellularly on the lysosomal membrane. SLC29A3 mediates the reversible transport of nucleosides as well as anticancer and antiviral agents such as cladribine, cordycepin, tubercidin and AZT. Defects in SLC29A3 can cause histiocytosis-lymphadenopathy plus syndrome (HLAS; MIM:602782), an autosomal recessive disorder characterised by combined features from 2 or more of four histiocytic disorders. Mutations in SLC29A3 that can cause HLAS include G427S, L348Sfs*56, M116R, R363Q, R363W and R386Q (Mohlo-Pessach et al. 2008, Kang et al. 2010, Cliffe et al. 2009, Mohlo-Pessach et al. 2010, Farooq et al. 2012).
Where:
  nucleosides = any of Ade-Rib, Cyt-Rib, Gua-Rib, Ino, Thy-dRib, Ura-Rib, Ade
  Ade-Rib = adenosine
  Cyt-Rib = cytidine
  Gua-Rib = guanosine
  Ino = inosine
  Thy-dRib = thymidine
  Ura-Rib = uridine
  Ade = adenine
  SLC29A3 mutants = any of SLC29A3 G427S, SLC29A3 L348Sfs*56, SLC29A3 M116R, SLC29A3 R363Q, SLC29A3 R363W, SLC29A3 R386Q
  SLC29A3 L348Sfs*56: with Replacement of residues 348 to 403 by SLPSSCTTLLTYVAGSSPPGSRCQGPIARRSQGSCSSGPASSPSSCSVTTSPAST
References, PMID: 19889517, 19336477, 18940313, 22653152, 20595384

Genes (1): SLC29A3